IL-7 signaling pathway(JAK1 JAK3 STAT5) ( IL-7 signaling(JAK1 JAK3 STAT5) )
Source: INOH, through Pathway Commons. Organism: Homo sapiens.
Genes (12): IL2RG, IL7, IL7R, JAK1, JAK3, PIK3CA, PIK3CB, PIK3CD, PIK3R1, PIK3R2, STAT5A, STAT5B
The pairs below are inferred automatically from reactions and complexes. Any citations are for those, not for the pair itself. Where INOH names a whole class, such as kinases, every member is listed, tested or not.

Relations between its molecules:
- JAK1 changes the state of IL7R [PMID 7719938, 8552611, 10367898, 12010786, 15226449, 15541651 and 3 more]; STAT5A [PMID 7479881, 7489741, 7521688, 7543676, 7568001, 7719937 and 164 more]; STAT5B [PMID 7479881, 7489741, 7521688, 7543676, 7568001, 7719937 and 36 more].
- JAK3 changes the state of IL7R [PMID 7719938, 8552611, 10367898, 12010786, 15226449, 15541651 and 3 more]; PIK3R1 [PMID 7499365, 7629060, 7662955, 7675087, 8034624, 8916957 and 13 more]; STAT5A [PMID 7479881, 7489741, 7543676, 7568001, 7719937, 7719938 and 156 more]; STAT5B [PMID 7479881, 7489741, 7543676, 7568001, 7719937, 7719938 and 26 more].
- JAK1 controls phosphorylation of IL7R [PMID 15541651, 16303314]; STAT5A [PMID 7479881, 7489741, 7543676, 7568001, 7719937, 7719938 and 147 more]; STAT5B [PMID 7479881, 7489741, 7543676, 7568001, 7719937, 7719938 and 18 more].
- JAK3 controls phosphorylation of IL7R [PMID 15541651, 16303314]; PIK3R1 [PMID 7499365, 7662955, 7675087, 8916957, 9065461, 9414268 and 5 more]; PIK3R2 [PMID 7662955, 15996891, 16303314]; STAT5A [PMID 7479881, 7543676, 7568001, 7719937, 7719938, 7777534 and 146 more]; STAT5B [PMID 7479881, 7543676, 7568001, 7719937, 7719938, 7777534 and 15 more].
- Found in complexes with one another: IL2RG, IL7R, JAK1, JAK3, PIK3CA, PIK3R1 [PMID 10372961, 10508235, 11114738, 12039028, 13678960, 14681455 and 13 more].
- Found in complexes with one another: IL2RG, IL7R, JAK1, JAK3, PIK3CB, PIK3R2 [PMID 10372961, 10508235, 14681455, 15996891, 16303314, 16307172 and 5 more].
- Found in complexes with one another: IL2RG, IL7R, JAK1, JAK3, PIK3CD, PIK3R1 [PMID 10372961, 10508235, 11114738, 13678960, 14681455, 15689573 and 7 more].
- Found in complexes with one another: IL2RG, IL7R, JAK1, JAK3, STAT5A, STAT5B [PMID 12039028, 14564341, 14681455, 15561601, 15996891, 16868550 and 1 more].
- Found in complexes with one another: IL2RG, IL7, IL7R, JAK1, JAK3 [PMID 15561601, 15996891].
- Found in complexes with one another: PIK3CB, PIK3R1 [PMID 10372961, 10508235, 11114738, 13678960, 14681455, 15689573 and 7 more].
- Found in complexes with one another: PIK3CA, PIK3R2 [PMID 10372961, 10508235, 14681455, 15996891, 16307172, 16621671 and 4 more].
- Found in complexes with one another: PIK3CD, PIK3R2 [PMID 9113989, 10372961, 10508235, 14681455, 15996891, 16307172 and 4 more].